MNXR179115: Dihydroneopterin monophosphate dephosphorylase

Reaction: Dihydroneopterin (MNXM1371239) + phosphate (MNXM9) = Dihydroneopterin monophosphate (MNXM731006) + H2O (WATER)
Not balanced or not checked.
Compounds:
- Dihydroneopterin (MNXM1371239; seedM:cpd02961), C9H13N5O4, charge 0, SMILES NC1=NC(=O)C2=C(NCC(C(=O)[C@H](O)CO)N2)N1
- phosphate (MNXM9; chebi:43474), HO4P, charge -2, SMILES [H]OP(=O)([O-])[O-]
- Dihydroneopterin monophosphate (MNXM731006; seedM:cpd29676)
- H2O (WATER; mnx:WATER), H2O, charge 0, SMILES [H]O[H]

The same reaction in each source database:
- ModelSEED rxn30013 (Dihydroneopterin monophosphate dephosphorylase; DNMPPA): H2O + Dihydroneopterin monophosphate = Phosphate + H+ + Dihydroneopterin
